Transport systems of one family in the Transporter Classification Database (Putative transport proteins).

UP of 562 aas and 6 TMSs with a TonB-N-terminal domain and a C-terminal Mycoplasma virulence signal region, Myco_arth_vir_N domain.
Example: UP of Candidatus Lokiarchaeota archaeon CR_4
Protein: OLS15241 - OLS15241.1 hypothetical protein RBG13Loki_1127 - Candidatus Lokiarchaeota archaeon CR_4 - 6 TMS

Uncharacterized protein of 266 aas and 6 TMSs.
Example: UP of Candidatus Lokiarchaeota archaeon (marine sediment metagenome)
Protein: RLI64135.1 - hypothetical protein DRO88_08125 - Candidatus Lokiarchaeota archaeon - 6 TMS

Uncharacterized protein of 540 aas and 6 central TMSs.
Example: UP of Candidatus Lokiarchaeota archaeon (sediment metagenome)
Protein: TFF88068.1 - hypothetical protein EU550_01995 - Candidatus Lokiarchaeota archaeon - 6 TMS

Uncharacterized protein of 373 aas and 6 or 7 TMSs.
Example: UP of anaerobic archaeon MK-D1
Protein: WP_147664689.1 - hypothetical protein - anaerobic archaeon MK-D1 - 7 TMS

Uncharacterized zinc ribbon domain-containing protein of 392 aas and 6 TM
Example: UP of Candidatus Lokiarchaeota archaeon
Protein: TFF96468.1 - zinc ribbon domain-containing protein - Candidatus Lokiarchaeota archaeon - 5 TMS

Uncharacterized protein of 597 aas and 6 TMSs.
Example: UP of anaerobic archaeon MK-D1
Protein: WP_147664692.1 - hypothetical protein - anaerobic archaeon MK-D1 - 5 TMS

Uncharactereized protein of 668 aas and 12 TMSs in a 3 + 3 + large hydrophilic domain + 3 + 3 TMSs.
Example: UP of Candidatus Bathyarchaeota archaeon (microbial mat metagenome)
Protein: MBD3186497.1 - hypothetical protein GF325_06695 - Candidatus Bathyarchaeota archaeon - 12 TMS

Name of this entry: The Uncharacterized Lokiarchaeal 6 TMS Protein (ULok6P) Family (TC 9.B.348).